Intracellular demand in Synechocystis sp. PCC 6803
Subsystem of iSynCJ816, a genome-scale metabolic model of Synechocystis sp. PCC 6803. It holds 3 reactions.
The model file names no subsystems; reactions are grouped by the subsystem or pathway that their identifiers have in BiGG, VMH, KEGG or MetaCyc, so a group may be only a fragment of its pathway.

Boundary reactions, cytosol, leaves the system: 5-Methylthio-5-deoxy-D-ribulose 1-phosphate; Cyanophycin (multi-Larginyl-poli [L--aspartic acid]) polimer (n+2); DNA 5-methylcytosine.